Synaptonemal complex
Organism: Caenorhabditis elegans
Complex Portal accession: CPX-3388

Liquid crystalline structure that forms a large scaffold connecting homologous chromosomes from end to end during meiotic prophase I. Required for stabilising chromosome pairing and alignment, and for crossover events and chiasmata formation between homologous chromosome pairs. Once assembly of the complex has been initiated, the ZHP heterodimers zhp-1-zhp-2 (CPX-5801) and zhp-3-zhp-4 (CPX-5802) are recruited to the complex to promote the accumulation of pro-crossover factors at a single recombination intermediate to drive accurate chromosome segregation.

Properties: Assembles into a mobile planar liquid crystalline structure during early meiotic prophase. Consists of two lateral elements (one along each homologue) that assemble between sister chromatids and a central region with transverse filaments that connect the paired chromosomes. The central region comprises transverse filaments and central elements. Transverse filaments connect the lateral elements to the central element. Transverse filaments are organised with their N-termini located in the middle of the central region and the C-termini facing the chromosome axes. The central element proteins overlap with the N-termini of the transverse filament proteins, stabilizing the complex. The lateral elements are composed of him-3, htp-1, htp-2 and htp-3. The central region proteins syp-1, syp-2, syp-3, syp-4 syp-5 and syp-6 localise between the lateral elements, and are interdependent for complex localisation and stability. syp-5 and syp-6 transverse the width of the complex.

Gene Ontology: meiotic chromosome segregation (GO:0045132); chromosome (GO:0005694); synapsis (GO:0007129); synaptonemal complex (GO:0000795); reciprocal meiotic recombination (GO:0007131)

Components:
- him-3 (UniProt G5EBG0)
- syp-1 (UniProt G5EGS8)
- htp-3 (UniProt O01820)
- syp-6 (UniProt O44741)
- syp-3 (Synaptonemal complex protein 3, UniProt O62238)
- syp-2 (UniProt O76388)
- htp-1 (UniProt Q20305)
- htp-2 (UniProt Q95XC8)
- syp-5 (UniProt Q9N3E8)
- syp-4 (Synaptonemal complex protein 4, UniProt Q9N5K3)

Evidence: biological system reconstruction evidence based on inference from background scientific knowledge used in manual assertion (ECO:0005547)
References: PMID 29521627, PMID 31431470, PMID 28045371, PMID 32211900, PMID 32211899